Oxidative stress and cellular pathways of asthma and inflammation: Therapeutic strategies and pharmacological targets
Oxidative stress and cellular pathways of asthma and inflammation: Therapeutic strategies and pharmacological targets. Vikas Mishra, et al. Pharmacol Ther. ;181:169-182. PMC5743757, F2

Oxidative stress leads to the generation of lipid peroxidation products, ROS, free radicals in lung cell types. These oxidants can further mediate activation of downstream biochemical events including increased and altered TLR expression and activation in response to allergens. Oxidants and oxidative stress also impart direct effect on NF-κB as well as on the molecules of NF-κB pathway leading to the production of inflammatory factors and lung damage. (Adapted and modified from ()).

Possible Homo sapiens genes, matched automatically to the figure's text: IL6, STAT3, JAK2, MYB, RAN, TIRAP, IL6R
